Glucocorticoids
Rattus norvegicus, Comparative Toxicogenomics Database, MeSH D005938

Glucocorticoids results in increased expression of mRNA:
- Dio2 (PMID 21068073)
- Gsta2 (PMID 11502894)
- Tat (PMID 12882633)

Glucocorticoids results in increased activity of protein:
- Casp3 (PMID 21811605)
- Dio2 (PMID 21068073)

Glucocorticoids results in decreased expression of mRNA:
- Gsta2 (PMID 11502894)

Glucocorticoids binds to protein:
- Nr3c1 (PMID 3015922)

Glucocorticoids affects the expression of mRNA:
- Sds (PMID 7864642)

Glucocorticoids affects the expression of:
- Tdo2 (PMID 19632204)

Interactions in context:
- CRH protein results in increased abundance of Glucocorticoids (PMID 7821275)
- [[Dexamethasone co-treated with Spironolactone] results in increased abundance of Glucocorticoids] which results in increased activity of CS protein (PMID 1328298)
- Glucocorticoids promotes the reaction [Lipopolysaccharides results in increased activity of DIO2 protein] (PMID 21068073)
- Glucocorticoids promotes the reaction [Lipopolysaccharides results in increased expression of DIO2 mRNA] (PMID 21068073)
- Mifepristone inhibits the reaction [Glucocorticoids promotes the reaction [Lipopolysaccharides results in increased activity of DIO2 protein]] (PMID 21068073)
- Mifepristone inhibits the reaction [Glucocorticoids promotes the reaction [Lipopolysaccharides results in increased expression of DIO2 mRNA]] (PMID 21068073)
- Mifepristone inhibits the reaction [Glucocorticoids results in increased activity of DIO2 protein] (PMID 21068073)
- Mifepristone inhibits the reaction [Glucocorticoids results in increased expression of DIO2 mRNA] (PMID 21068073)
- Glucocorticoids inhibits the reaction [Benz(a)Anthracenes results in increased expression of GSTA2 mRNA] (PMID 9614203)
- Glucocorticoids inhibits the reaction [Dexamethasone results in increased expression of GSTA2 mRNA] (PMID 9614203)
- HSD11B2 protein affects the metabolism of and results in decreased activity of Glucocorticoids (PMID 15974890)
- HSD11B2 protein affects the metabolism of Glucocorticoids (PMID 12943734)
- [Glucocorticoids binds to NR3C1 protein] which results in decreased chemical synthesis of Testosterone (PMID 16061069)
- Potassium Chloride inhibits the reaction [Glucocorticoids binds to NR3C1 protein] (PMID 3015922)
- Methyldimethylaminoazobenzene inhibits the reaction [Glucocorticoids results in increased expression of TAT mRNA] (PMID 12882633)

Effects on cell and tissue processes:
- Glucocorticoids results in increased apoptotic process, in Thymocytes, Cells, Cultured (PMID 8789249)
- Melatonin inhibits the reaction [Glucocorticoids results in increased apoptotic process], in Thymocytes, Cells, Cultured (PMID 8789249)
- Glucocorticoids results in decreased negative regulation of hydrogen peroxide catabolic process, in Kidney, Cell Line, Tumor (PMID 22606287)
- benzamil inhibits the reaction [[[Dexamethasone co-treated with Spironolactone] results in increased abundance of Glucocorticoids] which results in increased positive regulation of sodium ion transport], in Kidney Tubules, Collecting, Cells, Cultured (PMID 1328298)
- Colchicine inhibits the reaction [[[Dexamethasone co-treated with Spironolactone] results in increased abundance of Glucocorticoids] which results in increased positive regulation of sodium ion transport], in Kidney Tubules, Collecting, Cells, Cultured (PMID 1328298)
- Cycloheximide inhibits the reaction [[[Dexamethasone co-treated with Spironolactone] results in increased abundance of Glucocorticoids] which results in increased positive regulation of sodium ion transport], in Kidney Tubules, Collecting, Cells, Cultured (PMID 1328298)
- [[Dexamethasone co-treated with Spironolactone] results in increased abundance of Glucocorticoids] which results in increased positive regulation of sodium ion transport, in Kidney Tubules, Collecting, Cells, Cultured (PMID 1328298)
- [[HSD11B1 protein results in increased activity of Glucocorticoids] which affects the activity of NR3C1 protein] inhibits the reaction [NFE2L2 protein affects response to oxidative stress], in Kidney, Cell Line, Tumor (PMID 22606287)
- Glucocorticoids results in decreased response to toxic substance, in Kidney, Cell Line, Tumor (PMID 22606287)
